Curated chemical-gene interactions, Comparative Toxicogenomics Database
Organism: Mus musculus

The compound results in increased expression of mRNA:
- Acadsb, Acvr1b, Adgrd1, Adrb3, Aldh7a1, Anxa13, Apln, Aplnr, Aqp4, Arhgap23, Artn, B3galt5, Bckdha, Bcl2l14, Bhlha15, Bpnt1, C1qtnf2, C2, C2cd4a, C2cd4b, C4b, Ccdc184, Cckar, Ccl6, Cdhr5, Cdkn1a, CES2, Ces2e, Chad, Chst8, Clca1, Clptm1l, Cmtm8, Col12a1, Col1a1, Col5a3, Cpn1, Cpz, Crb2, Cspp1, Cstad, Cx3cr1, Cygb, Cyp2d37-ps, Cyp2g1, Dbp, Epb41l5, Erlec1, Espn, Esrrg, Eva1a, Fcna, Fkbp6, Fus, Fzd6, Gabra3, Gca, Gdf15, Gdf9, Golph3l, Gpa33, Gper1, Gpm6a, Grk3, Gyg1, H2-Ab1, H2-DMb1, H2-Ob, Herc3, Ica1, Idh3a, Igsf5, Kcne3, Kcnk10, Kdf1, Klk1, Klk1b5, Lce3d, Lcn2, Lhx5, Loxl1, Lrp4, Lrrc31, Lrrn4, Ly6f, Mcfd2, Me3, Mgp, N4bp2l1, Neb, Nfib, Nr1d1, Nuak2, Nucb2, Obp2a, Oxct1, Pamr1, Papss2, Pcnx1, Pcnx2, Pcsk2, Piezo2, Pik3c2g, Pld6, Pnliprp1, Pnliprp2, Ppargc1a, Prb1b, Prss1, Prss2, Rasef, Rbm3, Rbpjl, Rgs2, Rpp25, Rps4l, Rspo1, Scml4, Scn3a, Sctr, Sec16b, Sec23b, Sema3d, Serpina3f, Sfrp2, Sfrp5, Sgk2, Sgms2, Mnmip1, Sidt1, Slc26a10, Slc26a4, Slc44a4, Slc5a5, Slc9a4, Sned1, Snhg11, Sostdc1, Sp5, Spon1, Srp54c, Srsf5, St8sia6, Strbp, Syn2, Syt16, Sytl3, Tagln, Tbc1d4, Tdrp (PMID 26377693)
- Tff3, Tgfb2, Tmed3, Tmed6, Tmem106b, Tmem266, Tmod3, Tmprss2, Tnn, Tor1aip2, Trem2, Trim50, Try4, Try5, Tsc22d4, Txlng, Unc5a, Upk3b, Wscd2, Zfp941 (PMID 26377693)

The compound results in decreased expression of mRNA:
- Acta1, Arglu1, C9, Ca3, Ca6, Cdkn2c, Celf5, Cish, Clic4, Cplx2, Cpne5, Crebzf, Ddx5, Dido1, Dmtf1, Dnaja1, Dync2i1, Farp1, Fxyd5, Gas7, H1f1, Hhex, Hoxc6, Hspa8, Hsph1, Hyal2, Ier3, Ifi27, Ifi27l2a, Inhba, Ino80b, Inpp5f, Itpa, Kcnq1ot1, Luc7l3, Mdm4, Mgat2, Mkks, Mtmr3, Mvd, Nfil3, Nktr, Nop56, Nrn1, Nsa2, Numb, Ovol3, Pip5k1a, Prex2, Prrx2, Pten, Rbm15b, Rpl39l, Rsad2, Rsrp1, Rtp3, Shld2, Slc13a4, Slc22a30, Slc4a1, Snap23, Snrpf, Spast, Srrm1, Srsf11, Taf1, Tspan18, Tug1, Vps16, Wnt10a, Zfp322a (PMID 26377693)

The compound affects the expression of mRNA:
- Fmo5, Hook3 (PMID 26377693)

The compound results in increased expression of protein:
- Cyp1a1 (PMID 26377693)

Interactions in context:
- [Particulate Matter results in increased abundance of the compound] which results in decreased expression of DRD1 mRNA (PMID 38739786)

Effects on cell and tissue processes:
- the compound results in increased DNA modification, in Lung (PMID 26377693)

Compound: 1,12-benzoperylene (MeSH C006718)
